MNXR156407: Exchange reaction for6-beta-hydroxy-methyl-simvastatin-acid form in bile

Reaction: 6'-beta-hydroxy-methyl-simvastatin-acid form [side 1] = 6'-beta-hydroxy-methyl-simvastatin-acid form [side 2]
Mass and charge balanced. Transport between compartments.
Compounds:
- 6'-beta-hydroxy-methyl-simvastatin-acid form (MNXM744466; biggM:6hmsmvacid), C25H40O7, charge 0, SMILES CCC(C)(C)C(=O)OC1CC(CO)C=C2C=CC(C)C(CCC(O)CC(O)CC(=O)O)C21

The same reaction in each source database:
- BiGG EX_6hmsmvacid_e (Exchange reaction for6-beta-hydroxy-methyl-simvastatin-acid form in bile): 6'-beta-hydroxy-methyl-simvastatin-acid form [model boundary] = 6'-beta-hydroxy-methyl-simvastatin-acid form [extracellular]
